Organism: Caenorhabditis elegans

Receptors in cell-cell communication lists:
daf-2 (Insulin-like receptor): listed by Armingol 2022; Insulin signaling; secreted; ILP to IGFR; literature supported

Ligand: ins-14